Possible Homo sapiens genes, matched automatically to the figure's text: TGFB1, LTBP1, SMAD3, SMAD2, SMAD4, DSP

Caption: Summary of the function of OD-Exo in the odontogenic differentiation of DPSCs through TGFβ1/smads signaling pathway via the transfer of mircoRNAs
Paper: Lineage-specific exosomes promote the odontogenic differentiation of human dental pulp stem cells (DPSCs) through TGFβ1/smads signaling pathway via transfer of microRNAs. Xiaoli Hu, et al. Stem Cell Res Ther. 2019;10:170. PMC6567518, F8
Pathway figure: Summary of the function of OD-Exo in the odontogenic differentiation of DPSCs through TGFB1/smads signaling pathway via the transfer of mircoRNAs
